9-lipoxygenase and 9-hydroperoxide lyase pathway

Organisms with evidence: Oryza sativa, Cucumis sativus, Oryza sativa
Source: PlantCyc 17.0

Identifier: PWY-5408
Pathway class: Fatty Acid Derivative Biosynthesis
Part of: superpathway of lipoxygenase
Expected taxonomic range: Viridiplantae
References: PMID 16116284, 11828481, 12221977

Summary:
Lipoxygenases (LOX) are ubiquitous enzymes in eukaryotes. Depending on the positional specificities, they are further classified as 9-LOX and 13-LOX, converting poly unsaturated fatty acids to 9-hydroperoxides and 13-hydroperoxides, respectively. In plants, most reported LOXs are 13-LOXs, which is important in the biosynthesis of plant hormone jasmonic acid. The hydroperoxide intermediates can be converted to aldehydes and oxoacids by hydroperoxide lyases (HPL). HPLs are divided into two groups, 9-HPL and 13-HPL, depending on their substrate preferences, either being 9-hydroperoxides, or 13-hydroperoxides. The aldehydes produced by 9-HPL are known as defense compounds, as well as special flavors. For example, (2E)-nonenal gives the cardboard flavor of aged beer, and the off-flavor of aged milled rice. 9-HPL activity has only been reported from a few plant species including rice and cucumber.

Reactions in order:
1. α-linolenate + dioxygen => 9(S)-HpOTre (EC 1.13.11.58; RXN-8497)
   enzyme: 9-lipoxygenase [Oryza sativa], encoded by r9-LOX1; evidence: PMID 12452441, 14634153. Note: General Background Lipoxygenases (LOX) are nonheme iron-containing enzymes that catalyze the dioxygenation of fatty acids with a 1,4-pentadiene structure and are ubiquitous among eukaryotes. In plants, LOX enzymes are known to insert oxygen at position C-9 (9-LOX) or position C-13 (13-LOX) (counting from the carboxylate group) of linoleate and α-linolenate, the most abundant fatty acids in plant membrane lipids. In most, if not all, of the plant species studied so far lipoxygenases are encoded by gene families. In several plants, suh as soybeans, there are three major lipoxygenase isoforms, which were named LOX1, LOX2 and LOX3. The oxygen is inserted into one of the carbons that participate in the cis double bonds of the substrate. During the process that bond is moved to a neighboring carbon and changes to a trans configuration. So, for example, linoleate ((9Z,12Z)-octadeca-9,12-dienoate) becomes 9(S)-hydroperoxy-10(E),12(Z)-octadecadienoate via 9-LOX activity, and (9Z,11E)-(13S)-13-hydroperoxyoctadeca-9,11-dienoate via 13-LOX activity. About This Enzyme A cDNA was isolated from rice seeds, which encodes a 9-lipoxygenase (9-LOX). The recombinant protein has equal activity towards linoleic acid and linolenic acid, and the activity is specifically a 9-LOX. Its 13-LOX activity is only 4% of the total LOX activity.
   enzyme: linolenate 9S-lipoxygenase [Solanum tuberosum], encoded by lox1:St:2. Note: A novel potato tuber lipoxygenase (LOX) has been recently characterized. Unlike any other potato LOX, it has dual positional specificity and produces equal molar amounts of 9- and 13-hydroperoxides with linoleate. The 13/9-LOX has a dramatic preference for substrate linoleate over linolenate. Its activity towards linolenate is only 15% of that to linoleate. This 13/9-lipoxygenase represents only a minor isoform in tubers.
   enzyme: linolenate 9S-lipoxygenase [Arabidopsis thaliana], encoded by LOX1 (AT1G55020); evidence: PMID 18949503, 17369372, 7567995. Note: The Arabidopsis genome has six predicted lipoxygenases. In vitro enzyme assay indicated that AtLOX-1 and AtLOX-5 are 9S-lipoxygenases which oxygenated both linoleate and linolenate with similar activities, whereas AtLOX-2, AtLOX-3, AtLOX-4 and AtLOX-6 are 13S-lipoxygenases with preferred activities towards linolenate. Gene expression analysis suggested a role in lateral root development for AtLOX-1 and ATLOX-5. The absence of wound-induced jasmonic acid accumulation in LOX2 antisense plants indicated LOX2 is required for jasmonic acid synthesis.
   enzyme: 9-lipoxygenase [Solanum tuberosum], encoded by LOX1; evidence: PMID 8702864. Note: The potato genome, like many other plant genomes, contains a large gene family of lipoxygenase. They further fall into three distinct classes, each includes a number of genes in the genome. LOX1 is mainly expressed in roots and tuber, preferentially uses linoleic acid as substrate, and has a 9-LOX specific activity. LOX2 and LOX3, are mainly expressed in leaves, preferentially use linolenic acid as substrate, and have 13-LOX specific activities.
   enzyme: linolenate 9S-lipoxygenase [Arabidopsis thaliana], encoded by LOX5 (AT3G22400); located in chloroplast; evidence: PMID 18949503, 17369372, 7567995. Note: The Arabidopsis genome has six predicted lipoxygenases. In vitro enzyme assay indicated that AtLOX-1 and AtLOX-5 are 9S-lipoxygenases which oxygenated both linoleate and linolenate with similar activities, whereas AtLOX-2, AtLOX-3, AtLOX-4 and AtLOX-6 are 13S-lipoxygenases with preferred activities towards linolenate. Gene expression analysis suggested a role in lateral root development for AtLOX-1 and ATLOX-5. The absence of wound-induced jasmonic acid accumulation in LOX2 antisense plants indicated LOX2 is required for jasmonic acid synthesis.
2. 9(S)-HpOTre => (3Z,6Z)-nonadienal + 9-oxononanoate (EC 4.2.1; RXN-8503)
   enzyme: 9/13-hydroperoxide lyase [Oryza sativa], encoded by OsHPL1, OsHPL2
3. linoleate + dioxygen => (9S)-HPODE (EC 1.13.11.58; RXN-8495)
   enzyme: 9-lipoxygenase [Oryza sativa], encoded by r9-LOX1; evidence: PMID 12452441, 14634153. Note: General Background Lipoxygenases (LOX) are nonheme iron-containing enzymes that catalyze the dioxygenation of fatty acids with a 1,4-pentadiene structure and are ubiquitous among eukaryotes. In plants, LOX enzymes are known to insert oxygen at position C-9 (9-LOX) or position C-13 (13-LOX) (counting from the carboxylate group) of linoleate and α-linolenate, the most abundant fatty acids in plant membrane lipids. In most, if not all, of the plant species studied so far lipoxygenases are encoded by gene families. In several plants, suh as soybeans, there are three major lipoxygenase isoforms, which were named LOX1, LOX2 and LOX3. The oxygen is inserted into one of the carbons that participate in the cis double bonds of the substrate. During the process that bond is moved to a neighboring carbon and changes to a trans configuration. So, for example, linoleate ((9Z,12Z)-octadeca-9,12-dienoate) becomes 9(S)-hydroperoxy-10(E),12(Z)-octadecadienoate via 9-LOX activity, and (9Z,11E)-(13S)-13-hydroperoxyoctadeca-9,11-dienoate via 13-LOX activity. About This Enzyme A cDNA was isolated from rice seeds, which encodes a 9-lipoxygenase (9-LOX). The recombinant protein has equal activity towards linoleic acid and linolenic acid, and the activity is specifically a 9-LOX. Its 13-LOX activity is only 4% of the total LOX activity.
   enzyme: linoleat 9S-lipoxygenase [Solanum tuberosum], encoded by lox1:St:2. Note: A novel potato tuber lipoxygenase (LOX) has been recently characterized. Unlike any other potato LOX, it has dual positional specificity and produces equal molar amounts of 9- and 13-hydroperoxides with linoleate. The 13/9-LOX has a dramatic preference for substrate linoleate over linolenate. Its activity towards linolenate is only 15% of that to linoleate. This 13/9-lipoxygenase represents only a minor isoform in tubers.
   enzyme: linoleate 9S-lipoxygenase [Arabidopsis thaliana], encoded by LOX1 (AT1G55020); evidence: PMID 18949503, 17369372, 7567995. Note: The Arabidopsis genome has six predicted lipoxygenases. In vitro enzyme assay indicated that AtLOX-1 and AtLOX-5 are 9S-lipoxygenases which oxygenated both linoleate and linolenate with similar activities, whereas AtLOX-2, AtLOX-3, AtLOX-4 and AtLOX-6 are 13S-lipoxygenases with preferred activities towards linolenate. Gene expression analysis suggested a role in lateral root development for AtLOX-1 and ATLOX-5. The absence of wound-induced jasmonic acid accumulation in LOX2 antisense plants indicated LOX2 is required for jasmonic acid synthesis.
   enzyme: 9-lipoxygenase [Solanum tuberosum], encoded by LOX1; evidence: PMID 8702864. Note: The potato genome, like many other plant genomes, contains a large gene family of lipoxygenase. They further fall into three distinct classes, each includes a number of genes in the genome. LOX1 is mainly expressed in roots and tuber, preferentially uses linoleic acid as substrate, and has a 9-LOX specific activity. LOX2 and LOX3, are mainly expressed in leaves, preferentially use linolenic acid as substrate, and have 13-LOX specific activities.
   enzyme: 9S-lipoxygenase [Avena sativa], encoded by LOX2, LOX1. Note: A cDNA was cloned from developing seeds of Avena sativa. The cDNA has an ORF of 2586 basepairs, which encodes a protein with 862 amino acids. This shares more tham 70% identity with rice lipoxygenases and belongs to type I lipoxygenase, as it does not contain chloroplast transit peptide. Type I lipoxygenases introduce a peroxide group at C9 position of linolenic and linoleic acid [PMID 21784965].
   enzyme: linoleate 9S-lipoxygenase [Arabidopsis thaliana], encoded by LOX5 (AT3G22400); located in chloroplast; evidence: PMID 18949503, 17369372, 7567995. Note: The Arabidopsis genome has six predicted lipoxygenases. In vitro enzyme assay indicated that AtLOX-1 and AtLOX-5 are 9S-lipoxygenases which oxygenated both linoleate and linolenate with similar activities, whereas AtLOX-2, AtLOX-3, AtLOX-4 and AtLOX-6 are 13S-lipoxygenases with preferred activities towards linolenate. Gene expression analysis suggested a role in lateral root development for AtLOX-1 and ATLOX-5. The absence of wound-induced jasmonic acid accumulation in LOX2 antisense plants indicated LOX2 is required for jasmonic acid synthesis.
4. (9S)-HPODE => (3Z)-nonenal + 9-oxononanoate (EC 4.2.1; RXN-8502)
   enzyme: 9/13-hydroperoxide lyase [Oryza sativa], encoded by OsHPL1, OsHPL2

Genes (7): r9-LOX1, lox1:St:2, LOX1, LOX5, OsHPL1, OsHPL2, LOX2
